# APOC3
Type: protein
Organism: Homo sapiens
Identifier: P02656
Protein name: Apolipoprotein C-III

Curated causal relations that act on it:
- NCOA1 (Nuclear receptor coactivator 1) increases the expression of APOC3 by transcriptional regulation (indirect).
  Evidence (PMID 16891307; Homo sapiens, Hep-G2 cell): Overexpression of SRC1 and PGC1alpha by recombinant adenoviruses led to a significant up-regulation of well characterized HNF4alpha-dependent genes (ApoCIII, ApoAV, PEPCK, AldoB, OTC, and CYP7A1) and forced HepG2 cells toward a more differentiated phenotype as demonstrated by increased ureogenic rate.
- PPARGC1A (Peroxisome proliferator-activated receptor gamma coactivator 1-alpha) increases the expression of APOC3 by transcriptional regulation (indirect).
  Evidence (PMID 16891307; Homo sapiens, Hep-G2 cell): Overexpression of SRC1 and PGC1alpha by recombinant adenoviruses led to a significant up-regulation of well characterized HNF4alpha-dependent genes (ApoCIII, ApoAV, PEPCK, AldoB, OTC, and CYP7A1) and forced HepG2 cells toward a more differentiated phenotype as demonstrated by increased ureogenic rate.